H2AC8 (histone cluster 1, H2ae)
Signalling relations curated in SPIKE. Organism: Homo sapiens.

- Interacts with: PRMT5 [PMID 15670829]; TNFRSF1A (Y2H) [PMID 14743216, 17145710]